Pathway figure: Biological Clock Pathways Are Complex and May Yield Variable Outcomes
Paper: Neurodegeneration, memory loss, and dementia: the impact of biological clocks and circadian rhythm. Kenneth Maiese. Front Biosci (Landmark Ed). ;26(9):614-627. PMC8756734, F1
Text mining of the figure suggests these Homo sapiens genes: EPO, MTOR, SIRT1
Text mining of the figure suggests these Mus musculus genes: Epo, Mtor, Sirt1

Caption: The circadian biological clock gene pathways are intricately related but complex in nature. The pathways of the mechanistic target of rapamycin (mTOR), the silent mating type information regulation 2 homolog 1 (Saccharomyces cerevisiae) (SIRT1), mammalian forkhead transcription factors (FoxOs), the growth factor erythropoietin (EPO), and the wingless Wnt/β-catenin pathway can lead to beneficial outcomes and employ autophagy induction that may provide cellular protection, metabolic homeostasis, and prevent dementia and cognitive loss. Yet, biological clocks and alterations in circadian rhythm, such as during sleep disruption and fragmentation, also have the potential to lead to devastating effects involving tumorigenesis in conjunction with pathways involving Wnt that oversee angiogenesis and stem cell proliferation. Circadian rhythm disruption can result from shift work, exposure to artificial lighting, and from sleep fragmentation. A fine balance in the oversight of circadian biological clock gene pathways is required to foster safe and efficacious clinical outcomes for the treatment of dementia and cognitive loss.
